Operon: narP
Species: Escherichia coli K-12 MG1655
Database: RegulonDB 14.5
Location: 2290500-2291147, forward strand
Promoter sequences: the transcription start is the capital letter

Genes in order:
1. narP (b2193): DNA-binding transcriptional dual regulator NarP

Transcription units:
- narP, from promoter narPp (sigma32), start -78 from narP, sequence atgatgccaaagcgaacgacaaggttgtagttttcactacatgtccatacataaaatgggGtaacattcacgcgcctggta. Weak evidence.
